# SB 216641
Type: synthetic organic

Targets:
- 5-HT1A receptor [HTR1A] (agonist, partial agonist; pKi 6.3; human; PMID 9303567)
- 5-HT1B receptor [HTR1B] (agonist, partial agonist; pKi 9.0; human; PMID 9303567)
- 5-HT1D receptor [HTR1D] (agonist, partial agonist; pKi 7.6; human; PMID 9303567)
- 5-HT2A receptor [HTR2A] (agonist, full agonist; pKi 7.3; human; PMID 9303567)
- 5-HT2B receptor [HTR2B] (agonist, partial agonist; pKi 5.8; human; PMID 9303567)
- 5-HT2C receptor [HTR2C] (agonist, partial agonist; pKi 6.8; human; PMID 9303567)